# (Gal)3 (Glc)1 (GlcNAc)1 (LFuc)1
KEGG glycan G12278

Properties
  Mass: 1015.9
  Composition: (Gal)3 (Glc)1 (GlcNAc)1 (LFuc)1
